L-valine biosynthesis in Bacillus cereus (strain Q1)

Class: Amino-acid biosynthesis

Sub-pathway: L-valine from pyruvate
Step 3 of 4: Dihydroxy-acid dehydratase, gene ilvD (BCQ_1854), UniProt B9IX72, EC 4.2.1.9
  (2R)-2,3-dihydroxy-3-methylbutanoate => 3-methyl-2-oxobutanoate + H2O [RHEA:24809]
  (2R,3R)-2,3-dihydroxy-3-methylpentanoate => (S)-3-methyl-2-oxopentanoate + H2O [RHEA:27694]
  Cofactors: [2Fe-2S] cluster, Mg(2+)
  Function: Functions in the biosynthesis of branched-chain amino acids. Catalyzes the dehydration of (2R,3R)-2,3-dihydroxy-3-methylpentanoate (2,3-dihydroxy-3-methylvalerate) into 2-oxo-3-methylpentanoate (2-oxo-3-methylvalerate) and of (2R)-2,3-dihydroxy-3-methylbutanoate (2,3-dihydroxyisovalerate) into 2-oxo-3-methylbutanoate (2-oxoisovalerate), the penultimate precursor to L-isoleucine and L-valine, respectively.
  Evidence for the pathway: by sequence model
